A KEGG ortholog group

## Functional classification
  KEGG Orthology (KO) > Not Included in Pathway or Brite > Unclassified: genetic information processing > Viral proteins

This ortholog is Phycodnaviridae DNA helicase.
KEGG ortholog K26917
